MNXR134580: Biuret amidohydrolase

Reaction: urea + CO2 + NH4(+) = biuret + H(+) + H2O
Mass and charge balanced.
EC numbers: 3.5.1.84 (biuret amidohydrolase)

The same reaction in each source database:
- ModelSEED rxn03848 (Biuret amidohydrolase; R05562): H2O + H+ + Biuret = CO2 + NH3 + Urea
